Organism: Homo sapiens
Source: UniProt keyword, keyword

Members (174):
- AHI1, ALMS1, ANKS6, ARL13B, ARL2BP, ARL3, ARL6, ARMC9, ATXN10, B9D1, B9D2, BBIP1, BBS1, BBS10, BBS12, BBS2, BBS4, BBS5, BBS7, BBS9, BRWD1, C2CD3, CC2D2A, CCDC28B, CCDC32, CCDC39, CCDC40, CCDC65, CCNO, CENPF, CEP104, CEP120, CEP164, CEP290, CEP41, CEP78, CEP83, CFAP298, CFAP300, CFAP410, CFAP418, CFAP45, CFAP53, CFAP74, CLXN, CPLANE1, CSPP1, DAW1, DCDC2, DDX59
- DNAAF1, DNAAF11, DNAAF19, DNAAF2, DNAAF3, DNAAF4, DNAAF5, DNAAF6, DNAH1, DNAH11, DNAH5, DNAH7, DNAH9, DNAI1, DNAI2, DNAJB13, DNAL1, DRC1, DYNC2H1, DYNC2I1, DYNC2I2, DYNC2LI1, DYNLT2B, DZIP1L, EVC, EVC2, FAM149B1, FAM161A, FOXJ1, GAS2L2, GAS8, GLIS2, HYDIN, HYLS1, IFT122, IFT140, IFT172, IFT27, IFT43, IFT52, IFT56, IFT57, IFT74, IFT80, IFT81, INPP5E, INTU, INVS, IQCB1, KATNIP
- KIAA0586, KIAA0753, KIF14, KIF3B, KIF7, LRRC56, LZTFL1, MCIDAS, MKKS, MKS1, MRE11, NEK1, NEK10, NEK8, NME5, NME8, NPHP1, NPHP3, NPHP4, OCRL, ODAD1, ODAD2, ODAD3, ODAD4, OFD1, PCARE, PDE6D, PIBF1, PKD1, PKD2, PKHD1, POC1A, RAB34, RPGR, RPGRIP1, RPGRIP1L, RSPH1, RSPH3, RSPH4A, RSPH9, SCNM1, SDCCAG8, SPAG1, STK36, SUFU, TAPT1, TCTN1, TCTN2, TCTN3, TMEM107
- TMEM138, TMEM17, TMEM216, TMEM218, TMEM231, TMEM237, TMEM67, TOGARAM1, TP73, TRAF3IP1, TRIM32, TTC12, TTC21B, TTC8, TULP3, TXNDC15, UMOD, WDPCP, WDR19, WDR35, ZFYVE19, ZMYND10, ZNF423, ZRSR2

Category: Ciliopathy